Protein lipoylation via endogenous pathway in Francisella tularensis subsp. tularensis (strain SCHU S4 / Schu 4)

Class: Protein modification

Sub-pathway: protein N(6)-(lipoyl)lysine from octanoyl-[acyl-carrier-protein]
Step 1 of 2: Octanoyltransferase, gene lipB (FTT_1031), UniProt Q5NG26, EC 2.3.1.181
  octanoyl-[ACP] + L-lysyl-[protein] = N(6)-octanoyl-L-lysyl-[protein] + holo-[ACP] + H(+) [RHEA:17665]
  Location: Cytoplasm
  Function: Catalyzes the transfer of endogenously produced octanoic acid from octanoyl-acyl-carrier-protein onto the lipoyl domains of lipoate-dependent enzymes. Lipoyl-ACP can also act as a substrate although octanoyl-ACP is likely to be the physiological substrate.
  Evidence for the pathway: by sequence model
Step 2 of 2: Lipoyl synthase, gene lipA (FTT_0653), UniProt Q5NH21, EC 2.8.1.8
  [[Fe-S] cluster scaffold protein carrying a second [4Fe-4S](2+) cluster] + N(6)-octanoyl-L-lysyl-[protein] + 2 oxidized [2Fe-2S]-[ferredoxin] + 2 S-adenosyl-L-methionine + 4 H(+) = [[Fe-S] cluster scaffold protein] + N(6)-[(R)-dihydrolipoyl]-L-lysyl-[protein] + 4 Fe(3+) + 2 hydrogen sulfide + 2 5'-deoxyadenosine + 2 L-methionine + 2 reduced [2Fe-2S]-[ferredoxin] [RHEA:16585]
  Cofactors: [4Fe-4S] cluster
  Location: Cytoplasm
  Function: Catalyzes the radical-mediated insertion of two sulfur atoms into the C-6 and C-8 positions of the octanoyl moiety bound to the lipoyl domains of lipoate-dependent enzymes, thereby converting the octanoylated domains into lipoylated derivatives.
  Evidence for the pathway: by sequence model
